Reaction: 11-cis-retinal (MNXM1364166) = Iodopsin (MNXM734357)
Not balanced or not checked.
Compounds:
- 11-cis-retinal (MNXM1364166; chebi:16066), C20H28O, charge 0, SMILES CC1=C(/C=C/C(C)=C/C=C\C(C)=C\C=O)C(C)(C)CCC1
- Iodopsin (MNXM734357; seedM:cpd03513), C20H28*, charge 0, SMILES [*]=C/C=C(C)/C=C\C=C(C)\C=C\C1=C(C)CCCC1(C)C

The same reaction in each source database:
- ModelSEED: 11-cis-Retinal = Iodopsin

Names: R03836

Source identifiers: ModelSEED rxn02714
MetaNetX MNXR148395
